MNXR96842: Lipid A core kinase (periplasm)

Reaction: undecaprenyl diphosphate (MNXM1364680) + Core oligosaccharide lipid A (MNXM47647) = Core oligosaccharide lipid A diphosphate (MNXM147454) + Undecaprenyl phosphate (MNXM733031)
Not balanced or not checked.
Compounds:
- undecaprenyl diphosphate (MNXM1364680; chebi:53042), C55H92O7P2, charge 0, SMILES CC(C)=CCCC(C)=CCCC(C)=CCCC(C)=CCCC(C)=CCCC(C)=CCCC(C)=CCCC(C)=CCCC(C)=CCCC(C)=CCCC(C)=CCOP(=O)(O)OP(=O)(O)O
- Core oligosaccharide lipid A (MNXM47647; biggM:colipa), C176H307N2O100P4, charge -7, SMILES CCCCCCCCCCCCCC(=O)OC(CCCCCCCCCCC)CC(=O)OC1C(NC(=O)CC(CCCCCCCCCCC)OC(=O)CCCCCCCCCCC)C(OCC2OC(OP(=O)([O-])O)C(NC(=O)CC(O)CCCCCCCCCCC)C(OC(=O)CC(O)CCCCCCCCCCC)C2O)OC(COC2(C(=O)[O-])CC(OC3(C(=O)[O-])CC(OC4(C(=O)[O-])CC(O)C(O)C(C(O)CO)O4)C(OC4OC(C)C(O)C(O)C4O)C(C(O)CO)O3)C(OC3OC(C(O)CO)C(OP(=O)([O-])O)C(OC4OC(C(O)COC5OC(C(O)CO)C(O)C(O)C5O)C(OP(=O)([O-])O)C(OC5OC(COC6OC(CO)C(O)C(O)C6O)C(O)C(OC6OC(CO)C(O)C(O)C6OC6OC(COC7OC(C(O)CO)C(O)C(O)C7O)C(O)C(O)C6O)C5O)C4O)C3O)C(C(O)CO)O2)C1OP(=O)([O-])O
- Core oligosaccharide lipid A diphosphate (MNXM147454; biggM:colipap)
- Undecaprenyl phosphate (MNXM733031; biggM:udcpp), C55H90O4P, charge -1, SMILES CC(C)=CCCC(C)=CCCC(C)=CCCC(C)=CCCC(C)=CCCC(C)=CCCC(C)=CCCC(C)=CCCC(C)=CCCC(C)=CCCC(C)=CCOP(=O)([O-])O

The same reaction in each source database:
- BiGG COLIPAKpp (Lipid A core kinase (periplasm)): Core oligosaccharide lipid A diphosphate + Undecaprenyl phosphate = Core oligosaccharide lipid A + Undecaprenyl diphosphate
